Organism: Rhodospirillales
Source: RegPrecise 3
Regulator type: Transcription factor
Regulation mode: repressor
Genomes: Gluconacetobacter diazotrophicus PAl 5 (3 genes); Azospirillum sp. B510 (3 genes); Rhodospirillum rubrum ATCC 11170 (3 genes); Magnetospirillum magnetotacticum MS-1 (2 genes); Granulibacter bethesdensis CGDNIH1 (3 genes); Rhodospirillum centenum SW (3 genes); Acetobacter pasteurianus IFO 3283-01 (2 genes)
Most common sites: TTATACTCACAGTGAGTATAA, ATATACTCTTATAGAGCACAT, ATTTGCTCACTTTGAGCATAA, TTATGCTCAGTCTCAGCATAT, CAATGCTCATTTTGAGCATAA, TTATGCTCATTTACAGCATAA

Regulated gene orthologs, most conserved first:
- nadA (Quinolinate synthetase (EC 4.1.99.-)): 7 of 7 genomes (Gdia_1429, AZL_d02880, Rru_A1434, Magn03003324, GbCGDNIH1_0640, RC1_2989, APA01_20500)
- nadC (Quinolinate phosphoribosyltransferase [decarboxylating] (EC 2.4.2.19)): 6 of 7 genomes (Gdia_1427, AZL_d02900, Rru_A1432, GbCGDNIH1_0642, RC1_2991, APA01_20490)
- nadB (L-aspartate oxidase (EC 1.4.3.16)): 5 of 7 genomes (Gdia_1428, AZL_d02890, Rru_A1433, GbCGDNIH1_0641, RC1_2990)

Regulog: NadQ - Rhodospirillales
Biological process: NAD biosynthesis
Regulator family: NadQ
